Category: Alveolar Soft Part Sarcoma
Organism: Homo sapiens
Source: DisGeNet, disease

Members (2):
1. ASPSCR1, TFE3